MNXR186452: reaction in the MetaNetX namespace

Reaction: S-ubiquitinyl-HECT-E3-UCP-L-cysteine + Protein-L-lysine = 4 H(+) + an [L-cysteine desulfurase] + N6-monoubiquitinyl-[protein]-L-lysine
Mass and charge balanced.
Compounds:
- S-ubiquitinyl-HECT-E3-UCP-L-cysteine (MNXM1091396; seedM:cpd36379), C5H9N2O2S*3, charge 2, SMILES [*][NH2+]CC(=O)SC[C@H]([NH2+][*])C([*])=O
- Protein-L-lysine (MNXM680858; seedM:cpd27940), C6H14N2O*2, charge 2, SMILES [*][NH2+][C@@H](CCCC[NH3+])C([*])=O
- H(+) (MNXM1; mnx:PROTON), H, charge 1, SMILES [H+]
- an [L-cysteine desulfurase] (MNXM6308; metacycM:L-Cysteine-Desulfurases), C3H5NOS*2, charge 0, SMILES [*]N[C@@H](CS)C([*])=O
- N6-monoubiquitinyl-[protein]-L-lysine (MNXM6407; chebi:134522), C8H14N3O2*3, charge 0, SMILES [*]NCC(=O)NCCCC[C@H](N[*])C([*])=O

The same reaction in each source database:
- ModelSEED rxn45705: Protein-L-lysine + S-ubiquitinyl-HECT-E3-UCP-L-cysteine = L-Cysteine-Desulfurases + PROTEIN-N-UBIQUITYL-LYSINE
